Organism: Mus musculus

Receptors in cell-cell communication lists:
- Abca7 (ATP-binding cassette sub-family A member 7): listed by NicheNet v1; predicted
- Egfr (Epidermal growth factor receptor): listed by NicheNet v1; predicted
- Epha2 (Ephrin type-A receptor 2): listed by NicheNet v1; predicted
- Epha5 (Ephrin type-A receptor 5): listed by NicheNet v1; predicted
- Gfra1 (GDNF family receptor alpha-1): listed by NicheNet v1; predicted
- Gfra2 (GDNF family receptor alpha-2): listed by NicheNet v1; predicted
- Gfra3 (GDNF family receptor alpha-3): listed by NicheNet v1; predicted
- Gfra4 (GDNF family receptor alpha-4): listed by NicheNet v1; predicted
- Gpr25 (C-X-C chemokine receptor GPR25): listed by NicheNet v1; predicted
- Grin1 (Glutamate receptor ionotropic, NMDA 1): listed by NicheNet v1; predicted
- Ngfr (Tumor necrosis factor receptor superfamily member 16): listed by NicheNet v1; predicted
- Notch3 (Neurogenic locus notch homolog protein 3): listed by NicheNet v1; predicted
- Ntrk1 (High affinity nerve growth factor receptor): listed by NicheNet v1; predicted
- Pik3cb (Phosphatidylinositol 4,5-bisphosphate 3-kinase catalytic subunit beta isoform): listed by NicheNet v1; predicted
- Ptprf (Receptor-type tyrosine-protein phosphatase F): listed by NicheNet v1; predicted
- Rack1 (Small ribosomal subunit protein RACK1): listed by NicheNet v1; predicted
- Sort1 (Sortilin): listed by NicheNet v1; predicted

Ligand: Ret
Protein name: Proto-oncogene tyrosine-protein kinase receptor Ret